RNA sensor response in HeLa cells for transfected mRNAs prepared in vitro by SP6 and HiT7 RNA polymerases: A comparative study
RNA sensor response in HeLa cells for transfected mRNAs prepared in vitro by SP6 and HiT7 RNA polymerases: A comparative study. Siranjeevi Nagaraj, et al. Front Bioeng Biotechnol. 2022;10:1017934. PMC9669293, F1

Activation of dsRNA sensor pathway in response to in vitro transcribed (IVT) mRNA preparations. mRNA and dsRNA impurities in the IVT mRNA preparations are lipocomplexed and transfected into the cells. While mRNA undergoes cap dependent translation in ribosomes, dsRNA impurities are bound by dsRNA specific RNA sensors such as RIG-I (sensing short dsRNA, shown in yellow) and MDA5 (sensing long dsRNA, shown in orange) to cause cytokine inductions such as type 1 interferon (IFN), interleukin-6 (IL-6), and tumor necrosis factor-α (TNF-α).

Automatic matches of the figure's words to Homo sapiens gene names (unchecked): IFNA1, IL6, IFIH1, PLAAT4, RIGI, ROBO3
